RHEA:69512: N-acylhexosamine oxidase

Enzyme classification: EC 1.1.3.29, N-acylhexosamine oxidase
Equation: N-acetyl-D-galactosamine + O2 + H2O = N-acetyl-D-galactosaminate + H2O2 + H(+)
Left side:
- N-acetyl-D-galactosamine: CHEBI:28037; formula C8H15NO6, charge 0; SMILES CC(=O)N[C@H]1C(O)O[C@H](CO)[C@H](O)[C@@H]1O
- O2 [dioxygen]: CHEBI:15379; formula O2, charge 0; SMILES O=O
- H2O [water]: CHEBI:15377; formula H2O, charge 0; SMILES O
Right side:
- N-acetyl-D-galactosaminate: CHEBI:28655; formula C8H14NO7, charge -1; SMILES CC(=O)N[C@@H](C(=O)[O-])[C@@H](O)[C@@H](O)[C@H](O)CO
- H2O2 [hydrogen peroxide]: CHEBI:16240; formula H2O2, charge 0; SMILES OO
- H(+) [hydron]: CHEBI:15378; formula H, charge 1; SMILES [H+]
Reaction SMILES (left to right): CC(=O)N[C@H]1C(O)O[C@H](CO)[C@H](O)[C@@H]1O.O=O.[H]O[H]>>CC(=O)N[C@@H](C(=O)[O-])[C@@H](O)[C@@H](O)[C@H](O)CO.[H]OO[H].[H+]
Status: approved, chemically balanced.
Comment: Multi-step reaction: RHEA:69516 and RHEA:69520 Published in: "Purification and properties of N-acyl-D-hexosamine oxidase from Pseudomonas sp 15-1." Horiuchi, T. Agric. Biol. Chem. 53 (1989) 361–368. DOI:10.1080/00021369.1989.10869298 https://www.tandfonline.com/doi/abs/10.1080/00021369.1989.10869298

Enzymes curated in Swiss-Prot (1 proteins, 1 organisms):
- Ralstonia solanacearum (strain UW551): RRSL_02030, N-acetyl-D-hexosamine oxidase (A3RXB7; experimental; PMID:34709726)
